SynGO synapse annotation of LIMK1
GO-CAM causal activity model. Organism: Homo sapiens.
Rationale: Figure 1, 2 (and suppl.): immunofluorescence imaging of overexpressed myc-tagged LIMK1 in cultured hippocampal neurons showed enrichment in dendritic spines. Using various mutant constructs, authors showed that targeting to the dendritic spine is driven by LIMK1's palmitoyl-motif.. Experimental description: M&M: "Human LIMK1 and LIMK2 cDNAs were from Arizona State University plasmid repository. A C-terminal myc tag was added to LIMK1 and LIMK2 by PCR and the resultant fragments were subcloned into the mammalian expression vector pRK5 and the lentiviral vector FUW (Lois et al., 2002). CCSS-LIMK1-myc (Cys 7, 8 of LIMK1 mutated to Ser), SC-LIMK1-myc and CS-LIMK1-myc were generated by PCR using mutagenic primers." the cultured neurons were from rat; "Hippocampi were dissected from E18 rat embryos and neurons were cultured in Neurobasal/B27 as described". Doesn't matter much, protein alignment via uniprot online tool showed protein from both species are the same length and have a 95.21% sequence identity.

Annotated activities:
1. activity of LIMK1 [cell-based assay, confocal microscopy, over expression analysis: PMID 25884247]
   occurs in: postsynapse (part of glutamatergic synapse (part of hippocampal formation)) [PMID 25884247]

Gene products: LIMK1